Organism: Escherichia coli O157:H7

Sub-pathway: agmatine from L-arginine
Step 1 of 1: Biosynthetic arginine decarboxylase, gene speA (Z4283), UniProt Q8XCX9, EC 4.1.1.19
  L-arginine + H(+) = agmatine + CO2 [RHEA:17641]
  Cofactors: Mg(2+), pyridoxal 5'-phosphate
  Location: Periplasm
  Function: Catalyzes the biosynthesis of agmatine from arginine.

Pathway: agmatine biosynthesis (amine and polyamine biosynthesis) in Escherichia coli O157:H7.
